Carotenoid biosynthesis in Gloeocapsopsis dulcis
Subsystem of Moore2023 - Gloeocapsopsis dulcis model  (BioModels MODEL2303050001), a genome-scale metabolic model of Gloeocapsopsis dulcis. It holds 8 reactions.
The model assigns no subsystems; reactions are grouped by the KEGG pathway of their KEGG reaction, so a group may be only a fragment of its pathway.

1. 7,9,7',9'-tetracis-lycopene cis-trans-isomerase, EC 5.2.1.13, 5.2.1.-
   7,9,7',9'-Tetra-cis-lycopene <-> Lycopene  (cytosol)

2. carotenoid beta-end group lyase (decyclizing), EC 5.5.1.19
   Lycopene <-> gamma-Carotene  (cytosol)

3. 4,4'-diapophytoene:FAD oxidoreductase, EC 1.3.8.2
   FAD + 4,4'-Diaponeurosporene <-> FADH2 + (4E,6E,8E,10E,12E,14E,16E,18E,20E)-2,6,10,15,19,23-hexamethyltetracosa-2,4,6,8,10,12,14,16,18,20,22-undecaene  (cytosol)

4. Amylomaltase (maltotriose), EC 4.2.1.131, 2.4.1.25, 3.2.1.20, 2.4.1.8
   Maltose + Amylotriose <-> D-Glucose + Maltotetraose  (cytosol)

5. Amylomaltase (maltotetraose), EC 4.2.1.131, 2.4.1.25, 3.2.1.20, 2.4.1.8
   Maltose + Maltotetraose <-> D-Glucose + Maltopentaose  (cytosol)

6. Amylomaltase (maltopentaose), EC 4.2.1.131, 2.4.1.25, 3.2.1.20, 2.4.1.8
   Maltose + Maltopentaose <-> D-Glucose + Maltohexaose  (cytosol)

7. Geranylgeranyl-diphosphate:geranylgeranyl-diphosphate geranylgeranyltransferase, EC 2.5.1.32, 2.5.1.99
   2 Geranylgeranyl diphosphate -> H+ + PPi + Prephytoene diphosphate  (cytosol)

8. prephytoene diphosphate:geranylgeranyl-diphosphate geranylgeranyltransferase, EC 2.5.1.32
   Prephytoene diphosphate -> H+ + 15-cis-Phytoene + PPi  (cytosol)